Olfr699 (MGI:MGI:3030533)
Organism: Mus musculus
Type: Gene Ontology causal activity model

Annotated activities:
- Or2ag17 acts causally upstream of or within G protein-coupled receptor signaling pathway [PMID 14611657]
- Or2ag17 acts causally upstream of or within sensory perception of smell [PMID 14611657]
- Or2ag17 has olfactory receptor activity [PMID 14611657]
Other statements:
- Or2ag17 (located in membrane) [PMID 14611657]